EEF1E1 (Homo sapiens): relations recorded in Comparative Toxicogenomics Database
This database curates links between chemicals and genes. Its gene-to-gene pairs are inferred by rule, often only because both genes are linked to the same chemical, so the cited papers may not show a direct effect.

EEF1E1 has its expression controlled by FGF2 [PMID 37664457]; PIK3CA [PMID 20453058].
EEF1E1 has its state changed by ABCC1 [PMID 12018890, 23052202, 26598702]; AQP9 [PMID 15336539, 16968895, 19100828, 23563754, 25953102, 26598702]; CSF3 [PMID 22940758, 26598702]; OGA; SLC2A1 [PMID 17064664, 26598702].
EEF1E1 is affected by 2,2',4,4'-Tetrabromodiphenyl ether [PMID 31675489]; 2,3,7,8-tetrachlorodibenzodioxine [PMID 20106945, 21632981]; 2,4-dibromophenyl 2,4,6-tribromophenyl ether [PMID 31675489]; 3,3',5,5'-tetrabromobisphenol A [PMID 31675489]; 4-phenylbutyric acid [PMID 14583596]; Arsenic [PMID 21291286]; Arsenic Trioxide [PMID 26598702]; all-trans-retinoic acid [PMID 15498508, 33167477]; arecoline [PMID 17682004]; benzo[a]pyrene [PMID 27901495]; bisphenol A [PMID 26063408, 29275510, 30903817, 37567409]; cobalt dichloride [PMID 22202117]; cyclosporin A [PMID 20106945]; cylindrospermopsin [PMID 24921660]; decabromodiphenyl ether [PMID 31675489]; dicrotophos [PMID 28302478]; diethylstilbestrol [PMID 36621641]; dioxygen [PMID 26516004]; disodium selenite [PMID 18175754]; enzyme inhibitor [PMID 23301498]; ethyl methanesulfonate [PMID 23649840]; formaldehyde [PMID 23649840]; ivermectin [PMID 32959892]; methyl methanesulfonate [PMID 23649840]; paracetamol [PMID 21420995].
EEF1E1 is affected by piroxicam [PMID 21858171]; tamibarotene [PMID 15498508]; temozolomide [PMID 31758290]; urethane [PMID 28818685]; valproic acid [PMID 25979313, 29154799]; vorinostat [PMID 27188386].